Curated chemical-gene interactions, Comparative Toxicogenomics Database
Organism: organism not stated

Interactions in context:
- the compound binds to and results in decreased activity of EDNRA protein (PMID 10877991, 11028503, 9175058)

Effects on cell and tissue processes:
- [the compound binds to and results in decreased activity of EDNRA protein] inhibits the reaction [EDN1 protein inhibits the reaction [Isoproterenol results in increased apoptotic process]], in Myocytes, Cardiac, Cells, Cultured (PMID 11028503)

Compound: FR 139317 (MeSH C079574)
